Intracellular demand in an organism that the file does not name
Subsystem of OptFlux repository model iLB1027, a genome-scale metabolic model of an organism that the file does not name. It holds 9 reactions.
The model file names no subsystems; reactions are grouped by the subsystem or pathway that their identifiers have in BiGG, VMH, KEGG or MetaCyc, so a group may be only a fragment of its pathway.

Boundary reactions, mitochondrion, leaves the system: 2-Methyl-3-oxopropanoate; Formaldehyde.

Boundary reactions, cytoplasm, leaves the system: biomass: total; 5"-Deoxyribose; 3-(dimethylsulfonio)propanoate; Indole; Trehalose; Nitrate; Asn(-b1)GlcNAc(4-b1)GlcNAc(4-b1)Man[(6-a1)Man](3-a1)Man.